general secretion pathway protein B
KEGG ortholog K02451
Symbol: gspB

## Functional classification
KEGG Orthology (KO) > Brite Hierarchies > Protein families: signaling and cellular processes > Secretion system
Secretion system > Type II secretion system > General secretion pathway protein

## Genes in model organisms
Escherichia coli K-12 MG1655: gspB

## Cross-references
TC: 9.B.42

## References
Francetic O et al. Expression of the endogenous type II secretion pathway in Escherichia coli leads to chitinase secretion. EMBO J 19:6697-703 (2000) doi:10.1093/emboj/19.24.6697
